ITGA2B: innate immunity interactions
Curated in InnateDB. Organism: Homo sapiens.

STAT6 physically associates with ITGA2B promoter (physical association; ITGA2B DNA). chromatin immunoprecipitation assay, megakaryocyte, acute megakaryocytic leukemia cell line, PMID 20652946